Curated chemical-gene interactions, Comparative Toxicogenomics Database
Organism: Penaeus vannamei

The compound results in increased expression of mRNA:
- CDC42 (PMID 25863597)

Interactions in context:
- CDC42 protein affects the susceptibility to the compound (PMID 25863597)

Effects on cell and tissue processes:
- the compound results in increased apoptotic process, in Hemocytes (PMID 25863597)
- the compound results in increased reactive oxygen species metabolic process, in Hemocytes (PMID 25863597)

Compound: Cadmium Chloride (MeSH D019256)
